elovl1a (ZFIN:ZDB-GENE-041010-66)
GO-CAM causal activity model. Organism: Danio rerio.

Annotated activities:
- elovl1a acts causally upstream of or within swim bladder development [genetic interaction: PMID 27078170]